MNXR201297: kojibiose glucohydrolase (configuration-inverting)

Reaction: beta-D-glucose + D-glucose = kojibiose + H2O
Mass and charge balanced.
Compounds:
- beta-D-glucose (MNXM1364060; chebi:15903), C6H12O6, charge 0, SMILES OC[C@H]1O[C@@H](O)[C@H](O)[C@@H](O)[C@@H]1O
- D-glucose (MNXM1364061; chebi:4167), C6H12O6, charge 0, SMILES OC[C@H]1OC(O)[C@H](O)[C@@H](O)[C@@H]1O
- kojibiose (MNXM736546; chebi:142460), C12H22O11, charge 0, SMILES OC[C@H]1O[C@H](O[C@H]2C(O)O[C@H](CO)[C@@H](O)[C@@H]2O)[C@H](O)[C@@H](O)[C@@H]1O
- H2O (WATER; mnx:WATER), H2O, charge 0, SMILES [H]O[H]
EC numbers: 3.2.1.216 (kojibiose hydrolase)

The same reaction in each source database:
- KEGG R12983 (kojibiose glucohydrolase (configuration-inverting)): 2-alpha-D-Glucosyl-D-glucose + H2O <=> beta-D-Glucose + D-Glucose
- MetaCyc RXN-22644: kojibiose + H2O => beta-D-glucopyranose + D-glucopyranose
- Rhea 69611: kojibiose + H2O = beta-D-glucose + D-glucose
